curacin B (cpd22653) in ModelSEED biochemistry

formula C23H35NOS, charge 0, mass 373.0; SMILES C=CC[C@@H](CC/C(C)=C/C=C\CC/C=C\[C@@H]1CSC([C@@H]2C[C@@H]2C)=N1)OC; InChIKey LUEYTMPPCOCKBX-ROLIPQDHSA-N

MetaCyc CPD-10377

Formed in:
- H2O [inside] + ATP [inside] + curacin B [outside] => ADP [inside] + Phosphate [inside] + H+ [inside] + curacin B [inside] (rxn18600, EC 3.6.3.23)